militarine
Mus musculus, Comparative Toxicogenomics Database, MeSH C545907

Effects on cell and tissue processes:
- militarine results in decreased cellular metabolic process, in Hepatocytes, Cells, Cultured (PMID 35476398)
- Pentachlorophenol inhibits the reaction [militarine results in decreased cellular metabolic process], in Hepatocytes, Cells, Cultured (PMID 35476398)
